Reaction: aldehydo-D-galactose 6-phosphate (MNXM1368258) [side 1] + an [HPr]-L-histidine (MNXM162244) [side 1] = an [HPr protein]-Npi-phospho-L-histidine (MNXM162243) [side 1] + aldehydo-D-galactose (MNXM162496) [side 2]
Mass and charge balanced. Transport between compartments.
Compounds:
- aldehydo-D-galactose 6-phosphate (MNXM1368258; chebi:58255), C6H11O9P, charge -2, SMILES O=C[C@H](O)[C@@H](O)[C@@H](O)[C@H](O)COP(=O)([O-])[O-]
- an [HPr]-L-histidine (MNXM162244; metacycM:Hpr-Histidine), C6H7N3O*2, charge 0, SMILES [*]N[C@@H](CC1=CNC=N1)C([*])=O
- an [HPr protein]-Npi-phospho-L-histidine (MNXM162243; metacycM:Hpr-pi-phospho-L-histidines), C6H6N3O4P*2, charge -2, SMILES [*]N[C@@H](CC1=CN=CN1P(=O)([O-])[O-])C([*])=O
- aldehydo-D-galactose (MNXM162496; chebi:17118), C6H12O6, charge 0, SMILES O=C[C@H](O)[C@@H](O)[C@@H](O)[C@H](O)CO

The same reaction in each source database:
- MetaCyc: an [HPr protein]-Npi-phospho-L-histidine [inside] + D-galactose [outside] => a D-galactose 6-phosphate [inside] + an [HPr]-L-histidine [inside]
- MetaCyc: an [HPr protein]-Npi-phospho-L-histidine [inside] + aldehydo-D-galactose [outside] => aldehydo-D-galactose 6-phosphate [inside] + an [HPr]-L-histidine [inside]

Names: protein-N(pi)-phosphohistidine--D-galactose phosphotransferase
EC numbers: 2.7.1.204 (protein-N(pi)-phosphohistidine--D-galactose phosphotransferase)
Source identifiers: MetaCyc RXN-15093, MetaCyc RXN-15168
MetaNetX MNXR119140
